MNXR205255: reaction in the MetaNetX namespace

Reaction: 5-oxo-6E-12-epi-leukotriene B4 (MNXM162807) = 5-oxo-(6E,8Z,11Z,14Z)-eicosatetraenoate (MNXM741577)
Not balanced or not checked.
Compounds:
- 5-oxo-6E-12-epi-leukotriene B4 (MNXM162807; biggM:CE5349), C20H29O4, charge -1, SMILES CCCCCC=CC[C@@H](O)C=CC=CC=CC(=O)CCCC(=O)[O-]
- 5-oxo-(6E,8Z,11Z,14Z)-eicosatetraenoate (MNXM741577; chebi:65342), C20H29O3, charge -1, SMILES CCCCC/C=C\C/C=C\C/C=C\C=C\C(=O)CCCC(=O)[O-]

The same reaction in each source database:
- VMH HMR_1186: 5-oxo-6E-12-epi-leukotriene B4 => 5-oxo-(6E,8Z,11Z,14Z)-eicosatetraenoic acid
